# pre-mRNA cleavage and polyadenylation specificity factor complex
Organism: Homo sapiens
Complex Portal accession: CPX-2698
Also called: CPSF complex

Endonuclease required for the 3' end processing of most mRNAs. Endonucleolytic cleavage of the nascent pre-mRNA defines the 3' end of the mature transcript and a poly(A) tail is added to the resultant free 3' end, marking the mRNA for nuclear export and controlling mRNA stability and translational efficiency in the cytoplasm. CPSF is an inherently inactive endonuclease, which is activated by accessory factors cleavage stimulatory factor (CPX-2701), cleavage factor IIm (CPX-2692) and RBBP6 (Q7Z6E9). The poly(A) polymerase enzyme (P51003) is not a stable subunit of this complex but is recruited to cleaved transcripts by FIP1L1. RBBP6 is transiently recruited in an RNA-dependent manner.

Gene Ontology: mRNA cleavage and polyadenylation specificity factor complex (GO:0005847); endoribonuclease activity, producing 3'-phosphomonoesters (GO:0016892); mRNA 3'-end processing (GO:0031124)

Components:
1. zinc(2+) (CHEBI:29105)
2. CPSF4 (Cleavage and polyadenylation specificity factor subunit 4, UniProt O95639), 1 copy
3. CPSF1 (Cleavage and polyadenylation specificity factor subunit 1, UniProt Q10570), 1 copy
4. FIP1L1 (Pre-mRNA 3'-end-processing factor FIP1, UniProt Q6UN15), 2 copies
5. SYMPK (Symplekin, UniProt Q92797)
6. WDR33 (pre-mRNA 3' end processing protein WDR33, UniProt Q9C0J8), 1 copy
7. CPSF2 (Cleavage and polyadenylation specificity factor subunit 2, UniProt Q9P2I0), 1 copy
8. CPSF3 (Cleavage and polyadenylation specificity factor subunit 3, UniProt Q9UKF6)

EC: 3.1.27
Reactome: R-HSA-71995
PDB structures: 6f9n, 6BLY, 6BM0, 6fuw, 6fbs, 7k95
EMDB maps: EMD-7113, EMD-7114, EMD-4225, EMD-7112
Evidence: physical interaction evidence used in manual assertion (ECO:0000353); intact:EBI-32710559
References: PMID 29208711, PMID 29358758, PMID 33122294, PMID 35177536